Steroid biosynthesis
Source: KEGG, through Pathway Commons. Organism: Saccharomyces cerevisiae.
Linked maps: Primary bile acid biosynthesis; Steroid hormone biosynthesis; Terpenoid backbone biosynthesis
Genes (0): 
Small molecules (29): (S)-2,3-epoxysqualene; 14-demethyllanosterol; 2-trans,6-trans-farnesyl diphosphate; 3-dehydro-4-methylzymosterol; 4,4-dimethyl-5alpha-cholesta-8,14,24-trien-3beta-ol; 4alpha-Methylfecosterol; 4alpha-methyl-5alpha-ergosta-8,14,24(28)-trien-3beta-ol; 4alpha-methylzymosterol; 4beta-methylzymosterol-4alpha-carboxylic acid; 5,7,24(28)-Ergostatrienol; Episterol; S-adenosyl-L-homocysteine; S-adenosyl-L-methionine; acyl-CoA; carbon dioxide; cholesterol; cholesteryl ester; coenzyme A; diphosphoric acid; ergosta-5,7,22,24(28)-tetraen-3beta-ol; ergosterol; fatty acid; fecosterol; formic acid; lanosterol; obtusifoliol; presqualene diphosphate; squalene; zymosterol
Pathway Commons derived these pairs by rule from the database's reactions. Any PMIDs belong to those reactions, and may not test the pair.

Network:
- coenzyme A is used to produce acyl-CoA, cholesterol.
- S-adenosyl-L-methionine is used to produce S-adenosyl-L-homocysteine [PMID 1508200, 2686980, 3057511, 3346227, 7989373, 8674114 and 124 more]; fecosterol.
- squalene is used to produce (S)-2,3-epoxysqualene [PMID 10666321]; presqualene diphosphate.
- (S)-2,3-epoxysqualene is used to produce squalene; lanosterol [PMID 5918048, 8593458, 14766201].
- presqualene diphosphate is used to produce squalene [PMID 10896663]; 2-trans,6-trans-farnesyl diphosphate.
- cholesterol is used to produce cholesteryl ester, coenzyme A [PMID 8049197, 8407899, 9756920, 10438503, 11584272, 19141679 and 1 more].
- lanosterol is used to produce (S)-2,3-epoxysqualene; 4,4-dimethyl-5alpha-cholesta-8,14,24-trien-3beta-ol, formic acid [PMID 2007571, 3771545, 8619637, 11969204, 20149798].
- Each of S-adenosyl-L-homocysteine, fecosterol is used to produce S-adenosyl-L-methionine, zymosterol.
- ergosterol is used to produce ergosta-5,7,22,24(28)-tetraen-3beta-ol.
- cholesteryl ester is used to produce acyl-CoA, cholesterol, fatty acid.
- 2-trans,6-trans-farnesyl diphosphate is used to produce presqualene diphosphate [PMID 10896663].
- obtusifoliol is used to produce 4alpha-methyl-5alpha-ergosta-8,14,24(28)-trien-3beta-ol, formic acid.
- 4,4-dimethyl-5alpha-cholesta-8,14,24-trien-3beta-ol is used to produce lanosterol; 14-demethyllanosterol [PMID 9878250, 12618959, 16784888].
- acyl-CoA is used to produce coenzyme A [PMID 4721607, 8049197, 8241273, 8407899, 9212163, 9461603 and 35 more]; cholesteryl ester [PMID 8049197, 8407899, 9756920, 10438503, 11584272, 19141679 and 1 more].
- ergosta-5,7,22,24(28)-tetraen-3beta-ol is used to produce ergosterol.
- zymosterol is used to produce S-adenosyl-L-homocysteine, fecosterol.
- 14-demethyllanosterol is used to produce 4,4-dimethyl-5alpha-cholesta-8,14,24-trien-3beta-ol, 4beta-methylzymosterol-4alpha-carboxylic acid.
- 4alpha-methylzymosterol is used to produce 3-dehydro-4-methylzymosterol.
- 4alpha-methyl-5alpha-ergosta-8,14,24(28)-trien-3beta-ol is used to produce 4alpha-Methylfecosterol, obtusifoliol.
- formic acid is used to produce lanosterol, obtusifoliol.
- Episterol is used to produce 5,7,24(28)-Ergostatrienol.
- 4beta-methylzymosterol-4alpha-carboxylic acid is used to produce 14-demethyllanosterol, 3-dehydro-4-methylzymosterol.
- 3-dehydro-4-methylzymosterol is used to produce 4alpha-methylzymosterol, 4beta-methylzymosterol-4alpha-carboxylic acid.
- 4alpha-Methylfecosterol is used to produce 4alpha-methyl-5alpha-ergosta-8,14,24(28)-trien-3beta-ol.
- 5,7,24(28)-Ergostatrienol is used to produce Episterol.
- coenzyme A reacts with cholesteryl ester.
- S-adenosyl-L-methionine reacts with zymosterol.
- Each of squalene, presqualene diphosphate reacts with diphosphoric acid.
- cholesterol reacts with acyl-CoA [PMID 8049197, 8407899, 9756920, 10438503, 11584272, 19141679 and 1 more].
- carbon dioxide reacts with 3-dehydro-4-methylzymosterol.
- S-adenosyl-L-homocysteine reacts with fecosterol.
- Each of 4,4-dimethyl-5alpha-cholesta-8,14,24-trien-3beta-ol, 4alpha-methyl-5alpha-ergosta-8,14,24(28)-trien-3beta-ol reacts with formic acid.